# hsa-miR-4659a-3p

Organism: Homo sapiens
Source: miRTarBase
Content: experimentally tested microRNA to target interactions; genes are those of the organism named

Weak evidence from HITS-CLIP, PMID 19536157 (58):
- RNF145 (ring finger protein 145)
- TGOLN2 (trans-golgi network protein 2)
- NKIRAS2 (NFKB inhibitor interacting Ras like 2)
- ZG16 (zymogen granule protein 16)
- ZNF749 (zinc finger protein 749)
- SURF4 (surfeit 4)
- HAUS5 (HAUS augmin like complex subunit 5)
- PRKCB (protein kinase C beta)
- APOL6 (apolipoprotein L6)
- SYTL4 (synaptotagmin like 4)
- MYLIP (myosin regulatory light chain interacting protein)
- LGSN (lengsin, lens protein with glutamine synthetase domain)
- SRSF12 (serine and arginine rich splicing factor 12)
- EPGN (epithelial mitogen)
- MSH3 (mutS homolog 3)
- FAM13B (family with sequence similarity 13 member B)
- AMOTL1 (angiomotin like 1)
- SOCS5 (suppressor of cytokine signaling 5)
- BDKRB2 (bradykinin receptor B2)
- CSRNP3 (cysteine and serine rich nuclear protein 3)
- CLLU1-AS1 (CLLU1 antisense RNA 1)
- EED (embryonic ectoderm development)
- GABRB1 (gamma-aminobutyric acid type A receptor subunit beta1)
- TMCO1 (transmembrane and coiled-coil domains 1)
- PHLDA3 (pleckstrin homology like domain family A member 3)
- ZNF260 (zinc finger protein 260)
- MAK16 (MAK16 homolog)
- CYB5R4 (cytochrome b5 reductase 4)
- SAMD5 (sterile alpha motif domain containing 5)
- A1CF (APOBEC1 complementation factor)
- MMD (monocyte to macrophage differentiation associated)
- SETD7 (SET domain containing 7, histone lysine methyltransferase)
- DLC1 (DLC1 Rho GTPase activating protein)
- NEGR1 (neuronal growth regulator 1)
- TMPRSS11B (transmembrane serine protease 11B)
- SEC24A (SEC24 homolog A, COPII component)
- PINX1 (PIN2 (TERF1) interacting telomerase inhibitor 1)
- DIP2A (DIP2 acetate--CoA ligase A)
- RBM41 (RNA binding motif protein 41)
- SHROOM4 (shroom family member 4)
- TLR4 (toll like receptor 4)
- CHMP3 (charged multivesicular body protein 3)
- RNF103-CHMP3 (RNF103-CHMP3 readthrough)
- EMCN (endomucin)
- NUDT3 (nudix hydrolase 3)
- TMEM151A (transmembrane protein 151A)
- VDR (vitamin D receptor)
- PCDH17 (protocadherin 17)
- AGO1 (argonaute RISC component 1)
- ACADL (acyl-CoA dehydrogenase long chain)
- CMKLR1 (chemerin chemokine-like receptor 1)
- TSHZ2 (teashirt zinc finger homeobox 2)
- BCLAF3 (BCLAF1 and THRAP3 family member 3)
- NPTX2 (neuronal pentraxin 2)
- SUSD5 (sushi domain containing 5)
- PTPN11 (protein tyrosine phosphatase non-receptor type 11)
- TNRC6C (trinucleotide repeat containing adaptor 6C)
- METTL15 (methyltransferase 15, mitochondrial 12S rRNA N4-cytidine)

Weak evidence from HITS-CLIP, PMID 21572407 (1):
- TIGD5 (tigger transposable element derived 5)

Weak evidence from HITS-CLIP, PMID 23313552 (4):
TSLIG3B ERGIC1 PURB ZNF208

Weak evidence from HITS-CLIP, PMID 23824327 (109):
- ABI2 (abl interactor 2)
- ACVR2B (activin A receptor type 2B)
- ADRA2B (adrenoceptor alpha 2B)
- ARFGEF3 (ARFGEF family member 3)
- ARSL (arylsulfatase L)
- ASCL1 (achaete-scute family bHLH transcription factor 1)
- ASXL3 (ASXL transcriptional regulator 3)
- ATP1B4 (ATPase Na+/K+ transporting family member beta 4)
- ATP6AP1L (ATPase H+ transporting accessory protein 1 like (pseudogene))
- BDP1 (BDP1 general transcription factor IIIB subunit)
- BPNT1 (3'(2'), 5'-bisphosphate nucleotidase 1)
- BRD3 (bromodomain containing 3)
- C15orf40 (chromosome 15 open reading frame 40)
- C2CD4A (C2 calcium dependent domain containing 4A)
- CAPRIN1 (cell cycle associated protein 1)
- CCDC137 (coiled-coil domain containing 137)
- CCL16 (C-C motif chemokine ligand 16)
- CCRL2 (C-C motif chemokine receptor like 2)
- CD200 (CD200 molecule)
- CD226 (CD226 molecule)
- CDC73 (cell division cycle 73)
- CDH8 (cadherin 8)
- CDK13 (cyclin dependent kinase 13)
- CLDN16 (claudin 16)
- CLNK (cytokine dependent hematopoietic cell linker)
- COL4A4 (collagen type IV alpha 4 chain)
- COQ7 (coenzyme Q7, hydroxylase)
- CRISPLD2 (cysteine rich secretory protein LCCL domain containing 2)
- CSNK2A1 (casein kinase 2 alpha 1)
- CSRP3 (cysteine and glycine rich protein 3)
- DCTN3 (dynactin subunit 3)
- DOCK4 (dedicator of cytokinesis 4)
- DR1 (down-regulator of transcription 1)
- DUSP28 (dual specificity phosphatase 28)
- ESRP1 (epithelial splicing regulatory protein 1)
- FAXC (failed axon connections homolog, metaxin like GST domain containing)
- FBXO42 (F-box protein 42)
- FCRL4 (Fc receptor like 4)
- FEM1B (fem-1 homolog B)
- FNDC5 (fibronectin type III domain containing 5)
- GORAB (golgin, RAB6 interacting)
- GRIK3 (glutamate ionotropic receptor kainate type subunit 3)
- GYS2 (glycogen synthase 2)
- HAS2 (hyaluronan synthase 2)
- HBEGF (heparin binding EGF like growth factor)
- IER5 (immediate early response 5)
- ITPRIPL2 (ITPRIP like 2)
- KCTD12 (potassium channel tetramerization domain containing 12)
- KPNA4 (karyopherin subunit alpha 4)
- MAFG (MAF bZIP transcription factor G)
- MAGEB4 (MAGE family member B4)
- MECP2 (methyl-CpG binding protein 2)
- MPRIP (myosin phosphatase Rho interacting protein)
- MYOCD (myocardin)
- NFIC (nuclear factor I C)
- NFKBID (NFKB inhibitor delta)
- NLRP9 (NLR family pyrin domain containing 9)
- NOVA2 (NOVA alternative splicing regulator 2)
- NPRL3 (NPR3 like, GATOR1 complex subunit)
- ONECUT3 (one cut homeobox 3)
- OSCP1 (organic solute carrier partner 1)
- PELO (pelota mRNA surveillance and ribosome rescue factor)
- PLAAT3 (phospholipase A and acyltransferase 3)
- PLCXD3 (phosphatidylinositol specific phospholipase C X domain containing 3)
- PRKG2 (protein kinase cGMP-dependent 2)
- PRRG4 (proline rich and Gla domain 4)
- PTDSS1 (phosphatidylserine synthase 1)
- RALGAPA1 (Ral GTPase activating protein catalytic subunit alpha 1)
- RBM47 (RNA binding motif protein 47)
- SACK1F (scaffolding CK1 anchoring protein F)
- SC5D (sterol-C5-desaturase)
- SCNN1G (sodium channel epithelial 1 subunit gamma)
- SH3GLB1 (SH3 domain containing GRB2 like, endophilin B1)
- SHPK (sedoheptulokinase)
- SLC1A1 (solute carrier family 1 member 1)
- SLC25A46 (solute carrier family 25 member 46)
- SLC26A7 (solute carrier family 26 member 7)
- SLC35B3 (solute carrier family 35 member B3)
- SLC5A12 (solute carrier family 5 member 12)
- SPOP (speckle type BTB/POZ protein)
- SSTR2 (somatostatin receptor 2)
- STARD3NL (STARD3 N-terminal like)
- SUCLG2 (succinate-CoA ligase GDP-forming subunit beta)
- SYNJ2BP (synaptojanin 2 binding protein)
- SYT7 (synaptotagmin 7)
- TADA2A (transcriptional adaptor 2A)
- TASOR (transcription activation suppressor)
- TBL1X (transducin beta like 1 X-linked)
- TENM4 (teneurin transmembrane protein 4)
- TGFBRAP1 (transforming growth factor beta receptor associated protein 1)
- TMLHE (trimethyllysine hydroxylase, epsilon)
- TNFAIP3 (TNF alpha induced protein 3)
- TNFRSF13C (TNF receptor superfamily member 13C)
- TNRC6B (trinucleotide repeat containing adaptor 6B)
- TNS1 (tensin 1)
- TRAPPC13 (trafficking protein particle complex subunit 13)
- UFD1 (ubiquitin recognition factor in ER associated degradation 1)
- UGT8 (UDP glycosyltransferase 8)
- UQCRB (ubiquinol-cytochrome c reductase binding protein)
- USP13 (ubiquitin specific peptidase 13)
- ZDHHC20 (zDHHC palmitoyltransferase 20)
- ZKSCAN4 (zinc finger with KRAB and SCAN domains 4)
- ZNF22 (zinc finger protein 22)
- ZNF280B (zinc finger protein 280B)
- ZNF385D (zinc finger protein 385D)
- ZNF48 (zinc finger protein 48)
- ZNF518B (zinc finger protein 518B)
- ZNF701 (zinc finger protein 701)
- ZNF747 (zinc finger protein 747)

Weak evidence from HITS-CLIP, PMID 27418678 (4):
ZNF688, SEMA6D, C1S, MFHAS1

Weak evidence from PAR-CLIP, PMID 20371350 (6):
ARPP19, FAM204A, FGF2, MATR3, PHB2, RAB3IP

Weak evidence from PAR-CLIP, PMID 21572407 (11):
ARSJ CDKN1A DDX3X DUSP1 EIF1AX RPL7L1 RRAGC SERTAD2 SZRD1 YOD1 ZNF200

Weak evidence from PAR-CLIP, PMID 22012620 (16):
- ANKRD49 (ankyrin repeat domain 49)
- ANKRD50 (ankyrin repeat domain 50)
- DIAPH2 (diaphanous related formin 2)
- FAM81B (family with sequence similarity 81 member B)
- LSAMP (limbic system associated membrane protein)
- MTARC1 (mitochondrial amidoxime reducing component 1)
- NOL9 (nucleolar protein 9)
- PLCL1 (phospholipase C like 1 (inactive))
- PLEK (pleckstrin)
- PLGRKT (plasminogen receptor with a C-terminal lysine)
- PROX2 (prospero homeobox 2)
- RNF111 (ring finger protein 111)
- SH3TC2 (SH3 domain and tetratricopeptide repeats 2)
- SLC38A9 (solute carrier family 38 member 9)
- SMG1 (SMG1 nonsense mediated mRNA decay associated PI3K related kinase)
- UNK (unk zinc finger)

Weak evidence from PAR-CLIP, PMID 22100165 (5):
GREM1, HS3ST1, MOB3B, TENM1, TIGD2

Weak evidence from PAR-CLIP, PMID 22291592 (1):
PLEKHA8

Weak evidence from PAR-CLIP, PMID 23446348 (6):
- ACSL6 (acyl-CoA synthetase long chain family member 6)
- ARHGAP21 (Rho GTPase activating protein 21)
- CALM1 (calmodulin 1)
- DCAF7 (DDB1 and CUL4 associated factor 7)
- NAGK (N-acetylglucosamine kinase)
- YES1 (YES proto-oncogene 1, Src family tyrosine kinase)

Weak evidence from PAR-CLIP, PMID 23592263 (3):
ARID2, POLQ, ARID4B

Weak evidence from PAR-CLIP, PMID 24398324 (1):
- LYRM2 (LYR motif containing 2)

Weak evidence from PAR-CLIP, PMID 26701625 (2):
- MEX3C (mex-3 RNA binding family member C)
- WNT16 (Wnt family member 16)

Weak evidence from PAR-CLIP, PMID 27292025 (3):
- POTED (POTE ankyrin domain family member D)
- H2BC7 (H2B clustered histone 7)
- FAM227A (family with sequence similarity 227 member A)
